Organism: Neisseria meningitidis serogroup B (strain ATCC BAA-335 / MC58)

Member: Lacto-N-neotetraose biosynthesis glycosyltransferase LgtB, gene lgtB (NMB1928), UniProt Q51116, EC 2.-.-.-
  Function: Adds the second galactose to the lacto-N-tetraose chain in lipooligosaccharide (LOS).
Member: Lacto-N-neotetraose biosynthesis glycosyltransferase LgtE, gene lgtE (NMB1926), UniProt Q51117, EC 2.-.-.-
  Function: Adds the first galactose to the lacto-N-tetraose chain in lipooligosaccharide (LOS).

Pathway: lacto-N-neotetraose biosynthesis (glycan metabolism) in Neisseria meningitidis serogroup B (strain ATCC BAA-335 / MC58).
